Protein quality control

Organism: Bacillus subtilis 168
Source: SubtiWiki functional category

Genes and their functions:
- htrA (BSU_12900): protein quality control
   product: serine protease Do
   reaction: required for folding of the secreted protein yqxI [PMID 23937099]; Acts on substrates that are at least partially unfolded. The cleavage site P1 residue is normally between a pair of hydrophobic residues, such as Val-|-Val (according to UniProt)
   localization: cell membrane (according to Swiss-Prot); extracellular (signal peptide) [PMID 18957862]; randomly distributed in foci throughout the cell surface [PMID 22307758]
- htrB (BSU_33000): protein quality control
   product: serine protease
   EC: 3.4.21.107
   reaction: Acts on substrates that are at least partially unfolded. The cleavage site P1 residue is normally between a pair of hydrophobic residues, such as Val-|-Val (according to UniProt)
   localization: cell membrane (according to UniProt); randomly distributed in foci throughout the cell surface [PMID 22307758]
- htrC (BSU_40360): unknown
   product: putative quality control membrane protease
   localization: inner spore membrane [PMID 26731423]
- wprA (BSU_10770): protein quality control
   product: secreted quality control protease
   reaction: important for tatAY-tatCY-dependent export of ykuE and efeB [PMID 23180473]; involved in degradation of prsA, htrA, and htrB [PMID 24362423]
   localization: extracellular (signal peptide) [PMID 18957862]; membrane [PMID 18763711]; cell wall [PMID 23180473]

Parent categories: Information processing > Protein synthesis, modification and degradation > Proteolysis
